Regulon: Leu_leader regulon
Species: Shewanella frigidimarina NCIMB 400
Database: RegPrecise 3
Biological process: Branched-chain amino acid biosynthesis
Regulator family: RF00512
Regulog: Leu_leader - Shewanellaceae
Regulator type: RNA regulatory element
Size: 4 genes in 1 operons
Method: comparative genomics reconstruction; positions are relative to the first gene's start codon

Regulated operons:
- leuA-leuB-leuC-leuD. Element: ACATAATGAACACAC... at -212 (score 29.9). Genes: leuA (Sfri_3820): 2-isopropylmalate synthase (EC 2.3.3.13); leuB (Sfri_3819): 3-isopropylmalate dehydrogenase (EC 1.1.1.85); leuC (Sfri_3818): 3-isopropylmalate dehydratase large subunit (EC 4.2.1.33); leuD (Sfri_3817): 3-isopropylmalate dehydratase small subunit (EC 4.2.1.33).
